# UDP-N-acetylmuramoylalanine--D-glutamate ligase
KEGG ortholog K01925
Symbol: murD
EC: 6.3.2.9

## Reactions catalysed
* ATP + UDP-N-acetylmuramoyl-L-alanine + D-Glutamate <=> ADP + Orthophosphate + UDP-N-acetylmuramoyl-L-alanyl-D-glutamate (R02783)

## Pathways
* D-Amino acid metabolism (map00470)
* Peptidoglycan biosynthesis (map00550)
* Metabolic pathways (map01100)

## Functional classification
* KEGG Orthology (KO) > Brite Hierarchies > Protein families: metabolism > Peptidoglycan biosynthesis and degradation proteins
* Enzymes > 6. Ligases > 6.3  Forming carbon-nitrogen bonds > 6.3.2  Acid-D-amino-acid ligases (peptide synthases) > 6.3.2.9  UDP-N-acetylmuramoyl-L-alanine---D-glutamate ligase
* Peptidoglycan biosynthesis and degradation proteins > Precursor biosynthesis > Amino acid ligase

## Genes in model organisms
* Escherichia coli K-12 MG1655: murD
* Bacillus subtilis subsp. subtilis 168: murD
* Mycobacterium tuberculosis H37Rv: murD
* Pseudomonas aeruginosa PAO1: murD
* Synechocystis sp. PCC 6803: murD

## Cross-references
* COG: COG0771
* GO: 0008764

## References
* Pratviel-Sosa F et al. Over-production, purification and properties of the uridine diphosphate N-acetylmuramoyl-L-alanine:D-glutamate ligase from Escherichia coli. Eur J Biochem 202:1169-76 (1991) PMID:1765076
